A compound

[Properties]
Formula: C21H27FO3
Exact mass: 346.1944
Mol weight: 346.4357

This compound is 6alpha-Fluoropregn-4-ene-3,11,20-trione.
KEGG compound C15327
Also called: 6alpha-Fluoro-11-oxoprogesterone

[Cross-references]
PubChem: 17396324
ChEBI: 79829
NIKKAJI: J2.793.869H
